Mesenchymal stem cell dysfunction in HGPS
Gone with the Wnt/Notch: stem cells in laminopathies, progeria, and aging. Eran Meshorer, et al. J Cell Biol. 2008 Apr 7;181(1):9-13. PMC2287275, F2

A model for mesenchymal stem cell dysfunction in HGPS. In wild-type mesenchymal stem cells (MSC; left), Notch signaling, which operates through the cleavable and nuclear-penetrating Notch intracellular domain (NICD), is active at basal levels, resulting in basal expression of Notch downstream targets, including Hes1, Hes3, Hes5, Hey1, Hey2, and TLE1. In Hutchison-Gilford progeria syndrome (HGPS), Notch signaling is increased in mesenchymal stem cells (right), leading to an increase in the expression of Notch pathway genes and to perturbed differentiation, including increased osteogenesis and decreased adipogenesis. INM, inner nuclear membrane.

Automatic matches of the figure's words to Homo sapiens gene names (unchecked): HES1, HEY2, HEY1, HES5, HES3, TLE1, BOK, MSC
